Clustered view of pathways involved in AKI
A combinatorial approach of Proteomics and Systems Biology in unravelling the mechanisms of acute kidney injury (AKI): involvement of NMDA receptor GRIN1 in murine AKI. Holger Husi, et al. BMC Syst Biol. 2013;7:110-110. PMC3827826, F4

Clustered view of pathways involved in AKI. A summarised overview of signalling cascades triggered by AKI leading ultimately to apoptosis and necrosis is shown. Based on the bioinformatics approach the Angiotensin-Aldosterone system, ROS, NFκB, glutamatergic signalling and cell death appear to be key targets for therapeutic intervention. Of these, ROS targeting approaches have failed to date and efforts should concentrate in selective ROS targeting. In this respect recent successful attempts have focused on mitochondrial ROS targeting. There is also evidence that targeting cell death and NFκB might be beneficial, although the complexity of the NFκB system requires exploration of more selective approaches. By contrast the role of glutamatergic signalling in AKI remains largely unexplored. The initial entry-point was selected by activating the RAAS axis, though it is known that different AKI-conditions can have other starting points within and outside the sequence of events depicted. Since pathway names can be ambiguous, the proteins involved and found in the most significant dataset of 1480 entries are listed as well. The protein coloration ranges from green (down-regulated) to red (up-regulated). Pathway names in green are evoked after transcriptional and translational events.

Candidate Homo sapiens genes, from OCR of the figure and alias matching: TNF, TP53, TGFB1, PPARG, NFKB1
